Candidate Homo sapiens genes, from OCR of the figure and alias matching: AOC2, AOC3

Caption: Metabolic and genetic pathways associated with lignin synthesis. The red font represents the detected metabolites. SDH: shikimate dehydrogenase; APS5: aspartate aminotransferase; TYDC: tyrosine decarboxylase; AOC: primary-amine oxidase; PAL: phenylalanine ammonia-lyase; PTAL: phenylalanine/tyrosine ammonia-lyase; 4CL: 4-coumarate–CoA ligase; HCT: shikimate O-hydroxycinnamoyltransferase; CYP98A: 5-O-(4-coumaroyl)-D-quinate 3’-monooxygenase; CCOAMT: caffeoyl-CoA O-methyltransferase; CCR: cinnamoyl-CoA reductase; CAD: cinnamyl-alcohol dehydrogenase; PRO: peroxidase
Paper: Integrative metabolome and transcriptome of different tree size reveal wood formation in Corymbia citriodora. Chubiao Wang, et al. BMC Genomics. 2026;27(NA). PMC13312704, F5
Pathway figure: Metabolic and genetic pathways associated with lignin synthesis
